iIS312_Epimastigote: *Phenylalanine, Tyrosine, Tryptophan biosynthesis
Organism: Trypanosoma cruzi Dm28c
2 reactions and 3 genes.

1. Phenylalanyl-tRNA synthetase (PHETRS), EC 6.1.1.20
   ATP C10H12N5O13P3 + L-Phenylalanine + TRNA(Phe) -> AMP C10H12N5O7P + L-Phenylalanyl-tRNA(Phe) + Diphosphate  (cytosol)
   Genes: TCDM_04396 or TCDM_04472
   KEGG R03660; MetaNetX MNXR102634

2. Tyrosyl-tRNA synthetase (TYRTRS), EC 6.1.1.1
   ATP C10H12N5O13P3 + TRNA(Tyr) + L-Tyrosine -> AMP C10H12N5O7P + Diphosphate + L-Tyrosyl-tRNA(Tyr)  (cytosol)
   Genes: TCDM_06724
   KEGG R02918; MetaNetX MNXR105001

Genes: TCDM_04396, TCDM_04472, TCDM_06724